Pathway figure: The physiological role of Frat
Paper: Frat is dispensable for canonical Wnt signaling in mammals. Renée van Amerongen, et al. Genes Dev. 2005 Feb 15;19(4):425-430. PMC548942, F4
Automatic matches of the figure's words to Homo sapiens gene names (unchecked): DVL2, NFAT5, NFATC3, DVL3, NFATC2, GSK3A, GSK3B, RELA, WNT7B, WNT8A, WNT8B, DVL1, NFKB2, REL, WNT10A, WNT10B, WNT3A, WNT9A, WNT5A, WNT5B, WNT7A, AXIN2, NFATC4, RELB, NFKB1, CTNNB1, WNT11, WNT2B, WNT9B, WNT4, NFATC1, WNT16, WNT6, WNT1, WNT3, AXIN1, WNT2, APC

Caption: Model for the physiological role of Frat. (A) Current model of canonical Wnt-signal transduction. See text for details. (B) Several models could explain the observation that Frat is not critically required for canonical Wnt signaling in mammals. (Left) Frat might be induced under specific conditions or it might feed into the canonical Wnt pathway from a parallel route independent from upstream Wnt signals. (Right) Alternatively, Frat might be involved in any of the numerous other GSK3-dependent cellular activities, such as the NFκB and NFAT signaling pathways.
